# RNA-induced silencing complex, RISC 1

Organism: Homo sapiens

## Subunits
Endoribonuclease Dicer (DICER1, UniProt Q9UPY3), EC 3.1.26.3. Double-stranded RNA (dsRNA) endoribonuclease playing a central role in short dsRNA-mediated post-transcriptional gene silencing. Cleaves naturally occurring long dsRNAs and short hairpin pre-microRNAs (miRNA) into fragments of twenty-one to twenty-three nucleotides with 3' overhang of two nucleotides, producing respectively short interfering RNAs (siRNA) and mature microRNAs. SiRNAs and miRNAs serve as guide to direct the RNA-induced silencing complex (RISC) to complementary RNAs to degrade them or prevent their translation. Gene silencing mediated by siRNAs, also called RNA interference, controls the elimination of transcripts from mobile and repetitive DNA elements of the genome but also the degradation of exogenous RNA of viral origin for instance. The miRNA pathway on the other side is a mean to specifically regulate the expression of target genes.
Protein argonaute-2 (AGO2, UniProt Q9UKV8), EC 3.1.26.n2. Required for RNA-mediated gene silencing (RNAi) by the RNA-induced silencing complex (RISC). The 'minimal RISC' appears to include AGO2 bound to a short guide RNA such as a microRNA (miRNA) or short interfering RNA (siRNA). These guide RNAs direct RISC to complementary mRNAs that are targets for RISC-mediated gene silencing. The precise mechanism of gene silencing depends on the degree of complementarity between the miRNA or siRNA and its target. Binding of RISC to a perfectly complementary mRNA generally results in silencing due to endonucleolytic cleavage of the mRNA specifically by AGO2. Binding of RISC to a partially complementary mRNA results in silencing through inhibition of translation, and this is independent of endonuclease activity. May inhibit translation initiation by binding to the 7-methylguanosine cap, thereby preventing the recruitment of the translation initiation factor eIF4-E. May also inhibit translation initiation via interaction with EIF6, which itself binds to the 60S ribosomal subunit and prevents its association with the 40S ribosomal subunit. The inhibition of translational initiation leads to the accumulation of the affected mRNA in cytoplasmic processing bodies (P-bodies), where mRNA degradation may subsequently occur. In some cases RISC-mediated translational repression is also observed for miRNAs that perfectly match the 3' untranslated region (3'-UTR). Can also up-regulate the translation of specific mRNAs under certain growth conditions. Binds to the AU element of the 3'-UTR of the TNF (TNF-alpha) mRNA and up-regulates translation under conditions of serum starvation. Also required for transcriptional gene silencing (TGS), in which short RNAs known as antigene RNAs or agRNAs direct the transcriptional repression of complementary promoter regions.
Heat shock protein HSP 90-beta (HSP90AB1, UniProt P08238). Molecular chaperone that promotes the maturation, structural maintenance and proper regulation of specific target proteins involved for instance in cell cycle control and signal transduction. Undergoes a functional cycle that is linked to its ATPase activity. This cycle probably induces conformational changes in the client proteins, thereby causing their activation. Interacts dynamically with various co-chaperones that modulate its substrate recognition, ATPase cycle and chaperone function.
RISC-loading complex subunit TARBP2 (TARBP2, UniProt Q15633). Required for formation of the RNA induced silencing complex (RISC). Component of the RISC loading complex (RLC), also known as the micro-RNA (miRNA) loading complex (miRLC), which is composed of DICER1, AGO2 and TARBP2. Within the RLC/miRLC, DICER1 and TARBP2 are required to process precursor miRNAs (pre-miRNAs) to mature miRNAs and then load them onto AGO2. AGO2 bound to the mature miRNA constitutes the minimal RISC and may subsequently dissociate from DICER1 and TARBP2. May also play a role in the production of short interfering RNAs (siRNAs) from double-stranded RNA (dsRNA) by DICER1. Binds to the HIV-1 TAR RNA which is located in the long terminal repeat (LTR) of HIV-1, and stimulates translation of TAR-containing RNAs. This is achieved in part at least by binding to and inhibiting EIF2AK2/PKR, thereby reducing phosphorylation and inhibition of EIF2S1/eIF-2-alpha. May also promote translation of TAR-containing RNAs independently of EIF2AK2/PKR.